mannitol cycle

4 reactions in ModelSEED biochemistry, ordered through shared intermediates.

1. D-mannitol-1-phosphate:NAD+ 5-oxidoreductase (rxn20181): NAD + D-mannitol, 1-(dihydrogenphosphate) <=> NADH + H+ + beta-D-Fructose 6-phosphate. EC 1.1.1.17; dG'0 0.1 +/- 1.7 kcal/mol (openTECR)
2. ATP:D-fructose 6-phosphotransferase (rxn15435): ATP + beta-D-Fructose <=> ADP + H+ + beta-D-Fructose 6-phosphate. EC 2.7.1.1, 2.7.1.4; dG'0 -3.8 +/- 1.5 kcal/mol (dGPredictor)
3. D-mannitol dehydrogenase (rxn36771): NAD + D-Mannitol <=> NADH + H+ + beta-D-Fructose. EC 1.1.1.67; dG'0 1.8 +/- 1.0 kcal/mol (openTECR)
4. unnamed reaction (rxn47175): D-Fructose <=> beta-D-Fructose. dG'0 0.6 +/- 0.4 kcal/mol (eQuilibrator)

Classes: Sugar Alcohol Degradation; Sugar Derivative Degradation; Secondary Metabolite Degradation; Degradation/Utilization/Assimilation

Contains: mannitol degradation I